SynGO synapse annotation of Chrna7
GO-CAM causal activity model. Organism: Rattus norvegicus.
Rationale: Detection of nAchRs subunits in sub synaptic fractions of rodent striatal synaptosomes with Western Blot 22/11/2017 Pim - The authors mention enrichment of PSD, but I allow annotation to the less specific term postsynaptic membrane to reflect the dirty nature of the preparation. - Based on the known transmembrane topology of the protein, the "integral component of ... membrane" term was chosen.. Experimental description: The animals used in this work were male Wistar rats (10-14 weeks old) and male C57BL/6 mice (10-12 weeks old) obtained from Charles River (Barcelona, Spain).

Annotated activities:
1. activity of Chrna7 [cell fractionation, cell-based assay, immunodetection assay, qualitative western immunoblotting: PMID 24607281]
   occurs in: postsynaptic membrane (part of striatum) [PMID 24607281]

Gene products: Chrna7